MNXR202733: reaction in the MetaNetX namespace

Reaction: a 3'-end ribonucleotide-RNA (MNXM1563263) + a ribonucleoside 5'-phosphate (MNXM737908) = a 3'-end ribonucleotidyl-ribonucleotide-RNA (MNXM1563425) + H2O (WATER)
Not balanced or not checked.
Compounds:
- a 3'-end ribonucleotide-RNA (MNXM1563263; rheaG:17428)
- a ribonucleoside 5'-phosphate (MNXM737908; chebi:58043), C5H8O7P*, charge -2, SMILES [*][C@@H]1O[C@H](COP(=O)([O-])[O-])[C@@H](O)[C@H]1O
- a 3'-end ribonucleotidyl-ribonucleotide-RNA (MNXM1563425; rheaG:18982)
- H2O (WATER; mnx:WATER), H2O, charge 0, SMILES [H]O[H]

The same reaction in each source database:
- Rhea 77763: a 3'-end ribonucleotidyl-ribonucleotide-RNA + H2O = a 3'-end ribonucleotide-RNA + a ribonucleoside 5'-phosphate + H(+)
